Reaction: 6-alpha-D--1-4-alpha-D-Glucano--Glucan (MNXM488876) = CPD-1790 (MNXM507026)
Not balanced or not checked.
Compounds:
- 6-alpha-D--1-4-alpha-D-Glucano--Glucan (MNXM488876; seedM:cpd22197), C24H42O21, charge 0, SMILES OC[C@@H]1O[C@@H](OC[C@@H]2O[C@@H](O[C@@H]3[C@@H](O)[C@H](O)[C@H](O)O[C@H]3CO)[C@@H](O)[C@H](O)[C@H]2O[C@@H]2O[C@@H](CO)[C@H](O)[C@@H](O)[C@@H]2O)[C@@H](O)[C@H](O)[C@H]1O
- CPD-1790 (MNXM507026; seedM:cpd28758)

The same reaction in each source database:
- ModelSEED: 6-alpha-D--1-4-alpha-D-Glucano--Glucan = CPD-1790

Names: RXN-4301.d; isoamylase
EC numbers: 3.2.1.68 (isoamylase)
Source identifiers: ModelSEED rxn28284
MetaNetX MNXR178246
